Kijanimicin (1) contains five deoxysugars, of which four are L-digitoxose (2) and one is D-kijanose (3)
Elucidation of the Kijanimicin Gene Cluster: Insights into the Biosynthesis of Spirotetronate Antibiotics and Nitrosugars. Hua Zhang, et al. J Am Chem Soc. ;129(47):14670-14683. PMC2515274, S3

Kijanimicin (1) contains five deoxysugars, of which four are L-digitoxose (2) and one is D-kijanose (3). On the basis of protein sequence alignments to known deoxysugar biosynthetic enzymes, the genes involved in the formation of these sugars can be identified and the overall biosynthetic pathways can be proposed. Since sequences of the sugar biosynthesis enzymes in the kij cluster closely resemble those of known TDP-sugar enzymes, all sugar biosynthesis enzymes in the kijanimicin pathway are expected to use TDP-activated substrates. The proposed biosynthetic pathways for L-digitoxose (2) and D-kijanose (3) are shown respectively in and . The kijD5 and kijD4 genes encode D-glucose-1-phosphate thymidylyltransferase (Ep) and TDP-D-glucose 4,6-dehydratase (Eod), which catalyze the conversion of glucose-1-phosphate (11) to TDP-D-glucose (12), and 12 to TDP-4-keto-6-deoxy-D-glucose (13), respectively. Subsequent conversion of 13 to TDP-2,6-dideoxy-3,4-diketo-D-glucose (14) is catalyzed by KijB1, which is a sugar 2,3-dehydratase. In the TDP-L-digitoxose (19) pathway, the C-3 reduction of 14 is expected to be the next step and is catalyzed by the 3-ketoreductase KijD10. Since KijD10 shares high sequence identity with other TDP-sugar 3-ketoreductases such as SpnN (47%), Gra26 (52%), and OleW (55%), which generate products with an equatorial C-3 hydroxyl group, the product of KijD10 is predicted to be TDP-4-keto-2,6-dideoxy-D-glucose (16). The kjD11 gene encodes an epimerase, which likely catalyzes the conversion of 16 to TDP-4-keto-6-deoxy-L-allose (17). The final reduction of 17, catalyzed by the 4-reductase KijC2, completes the biosynthesis of TDP-L-digitoxose (19).
